Organism: Shigella flexneri

Regulator: HTH-type transcriptional regulator PuuR, gene puuR (SF1304), UniProt P0A9U7
  Function: Represses puuD.

Sub-pathway: 4-aminobutanal from putrescine (transaminase route)
Step 1 of 1: Putrescine aminotransferase, gene patA (SF3114), UniProt Q83JJ8, EC 2.6.1.82, 2.6.1.29
  an alkane-alpha,omega-diamine + 2-oxoglutarate => an omega-aminoaldehyde + L-glutamate [RHEA:18217]
  putrescine + 2-oxoglutarate => 1-pyrroline + L-glutamate + H2O [RHEA:12268]
  cadaverine + 2-oxoglutarate => 5-aminopentanal + L-glutamate [RHEA:61624]
  Cofactors: pyridoxal 5'-phosphate
  Evidence for the pathway: by sequence model

Sub-pathway: 4-aminobutanoate from 4-aminobutanal
Step 1 of 1: Gamma-aminobutyraldehyde dehydrogenase, gene patD (SF1774), UniProt Q83R90, EC 1.2.1.19, 1.2.1.-
  4-aminobutanal + NAD(+) + H2O => 4-aminobutanoate + NADH + 2 H(+) [RHEA:19105]
  5-aminopentanal + NAD(+) + H2O => 5-aminopentanoate + NADH + 2 H(+) [RHEA:61632]
  Evidence for the pathway: by sequence model

Sub-pathway: 4-aminobutanoate from putrescine
Step 4 of 4: Gamma-glutamyl-gamma-aminobutyrate hydrolase, gene puuD (SF1303), UniProt Q83LB6, EC 3.5.1.94
  4-(gamma-L-glutamylamino)butanoate + H2O = 4-aminobutanoate + L-glutamate [RHEA:19737]

Pathway: putrescine degradation (amine and polyamine degradation) in Shigella flexneri.
